DZIP1 (DAZ interacting protein 1)
Signalling relations curated in SPIKE. Organism: Homo sapiens.

- Interacts with: DAZ1 (Y2H) [PMID 12511597, 17145710]